Target: RAB3IL1
Organism: Homo sapiens
Identifier: Q8TBN0
Protein name: Guanine nucleotide exchange factor for Rab-3A

Regulation collected from pathway and interaction resources:
ELP1+ELP2+ELP3+ELP4+ELP5+ELP6 complex activates RAB3IL1 [SIGNOR; PMID 15780940]
Binding partners, no direction known: MTUS2 [HuRI, IntAct; PMID 31515488, 32296183]; NOTCH2NLA [HuRI, IntAct; PMID 25416956, 31515488]; NUDT18 [HPRD, IntAct, SPIKE; PMID 16189514, 19060904, 17145710]; RAB11A [HPRD, SPIKE; PMID 16189514]; RAB3A [HPRD, HuRI, SPIKE; PMID 11516400, 16189514]; RAB3IL1 [HINT, HPRD, IntAct; PMID 24072714, 16189514, 25416956, 31515488]; RAB3IP [HINT, HPRD, IntAct, SPIKE; PMID 33961781, 16189514, 19060904, 25416956]

Intercellular roles and location: intracellular